Kinetic measurements of one enzymatic reaction
Candida albicans: glucan 1,3-beta-glucosidase (EC 3.2.1.58), XOG1 (P29717). Source: Hydrolase and transferase activities of the beta-1,3-exoglucanase of Candida albicans (PMID 10469155).
  forward direction; rate law Michaelis-Menten; pH 5.6, 30 °C; kcat/Km(Laminariheptaose) 5.08e+04 M^-1 s^-1, Km(Laminariheptaose) 0.0024 M, concentration(Laminariheptaose) 0.0002 to 0.008 M, kcat 122 s^-1

Reaction: H2O + Laminariheptaose <-> beta-D-Glucose + Laminarihexaose (SABIO-RK)
MetaNetX Reaction: MNXR172431